MNXR170129: reaction in the MetaNetX namespace

Reaction: UDP + H(+) + a 1,2-diacyl-3-O-[beta-D-galactosyl-(1->6)-beta-D-galactosyl]-sn-glycerol = UDP-alpha-D-galactose + a 1,2-diacyl-3-O-(beta-D-galactosyl)-sn-glycerol
Mass and charge balanced.
Compounds:
- UDP (MNXM1102128; chebi:58223), C9H11N2O12P2, charge -3, SMILES O=C1C=CN([C@@H]2O[C@H](COP(=O)([O-])OP(=O)([O-])[O-])[C@@H](O)[C@H]2O)C(=O)N1
- H(+) (MNXM1; mnx:PROTON), H, charge 1, SMILES [H+]
- a 1,2-diacyl-3-O-[beta-D-galactosyl-(1->6)-beta-D-galactosyl]-sn-glycerol (MNXM729296; chebi:87082), C17H26O15*2, charge 0, SMILES [*]C(=O)OC[C@H](CO[C@@H]1O[C@H](CO[C@@H]2O[C@H](CO)[C@H](O)[C@H](O)[C@H]2O)[C@H](O)[C@H](O)[C@H]1O)OC([*])=O
- UDP-alpha-D-galactose (MNXM1104754; chebi:66914), C15H22N2O17P2, charge -2, SMILES O=C1C=CN([C@@H]2O[C@H](COP(=O)([O-])OP(=O)([O-])O[C@H]3O[C@H](CO)[C@H](O)[C@H](O)[C@H]3O)[C@@H](O)[C@H]2O)C(=O)N1
- a 1,2-diacyl-3-O-(beta-D-galactosyl)-sn-glycerol (MNXM741362; chebi:17615), C11H16O10*2, charge 0, SMILES [*]C(=O)OC[C@H](CO[C@@H]1O[C@H](CO)[C@H](O)[C@H](O)[C@H]1O)OC([*])=O

The same reaction in each source database:
- Rhea 53748: a 1,2-diacyl-3-O-(beta-D-galactosyl)-sn-glycerol + UDP-alpha-D-galactose = a 1,2-diacyl-3-O-[beta-D-galactosyl-(1->6)-beta-D-galactosyl]-sn-glycerol + UDP + H(+)
